Pathway figure: MicroRNA biomarker identification for pediatric acute myeloid leukemia based on a novel bioinformatics model
Paper: MicroRNA biomarker identification for pediatric acute myeloid leukemia based on a novel bioinformatics model. Wenying Yan, et al. Oncotarget. 2015 Sep 22;6(28):26424-26436. PMC4694912, F3
Automatic matches of the figure's words to Homo sapiens gene names (unchecked): MLH1, MSH6, RPA3, PCNA, RPA1, RPA2, ATM, INS, DERPC, CHTF18, ESCO1, SMC3, CS
Automatic matches of the figure's words to Mus musculus gene names (unchecked): Mlh1, Msh6, Rpa3, Pcna, Rpa1, Rpa2, Atm, Derpc, Chtf18, Esco1, Rfc3, H1, Smc3, Cs, H3

Caption: A. Mismatch repair pathway (belong to DNA damage). B. Sister chromatid cohesion pathway (belong to cell cycle). Objects with bars are mapped genes and those marked with a ‘D’ in the hexagon are associated with AML. Detail legends of the MetaCore pathways are provided in .
